Reaction: H+ + NADPH + O2 + ent-Pimara-8(14),15-diene <-> H2O + NADP+ + 7beta-Hydroxy-ent-pimara-8(14),15-diene (SABIO-RK)

Oryza sativa: oryzalexin D synthase (EC 1.14.14.123), CYP76M8 (Q6YTF1). Source: Characterization of CYP76M5-8 indicates metabolic plasticity within a plant biosynthetic gene cluster (PMID 22215681).
  - H+ + O2 + ent-Pimara-8(14),15-diene + NADPH => 7beta-Hydroxy-ent-pimara-8(14),15-diene + NADP+ + H2O